Reaction: (+)-Dihydromyricetin + Dihydropyrimidinase <-> Enzyme-inhibitor complex (SABIO-RK)

Pseudomonas aeruginosa: dihydropyrimidinase (EC 3.5.2.2), dht (Q9I676). Source: Inhibition of a Putative Dihydropyrimidinase from Pseudomonas aeruginosa PAO1 by Flavonoids and Substrates of Cyclic Amidohydrolases (PMID 25993634).
  - (+)-Dihydromyricetin + Dihydropyrimidinase => Enzyme-inhibitor complex; cofactor Co2+
  - Dihydropyrimidinase + (+)-Dihydromyricetin => Enzyme-inhibitor complex; cofactor Co2+